CCDC120 (coiled-coil domain containing 120)
Signalling relations curated in SPIKE. Organism: Homo sapiens.

- Upstream: ATM regulates (effect not stated) CCDC120 by phosphorylation [Matsuoka 2007, PMID 17525332]
- Interacts with: KRT15 (Y2H) [PMID 17145710]; MDFI (Y2H) [PMID 17145710]; CCDC85B (Y2H) [PMID 16189514]; CYTH2 (Y2H) [PMID 16189514, 17145710]; DAZAP2 (Y2H) [PMID 16189514, 17145710]; CEP170P1 (Y2H) [PMID 16189514, 17145710]; USHBP1 (Y2H) [PMID 16189514, 17145710]